Strategies to improve the effect of mesenchymal stem cell therapy on inflammatory bowel disease
Strategies to improve the effect of mesenchymal stem cell therapy on inflammatory bowel disease. Meng-Yue Shi, et al. World J Stem Cells. 2022 Sep 26;14(9):684-699. PMC9516464, F2

The developed strategies to improve the efficacy of mesenchymal stem cells in the treatment of inflammatory bowel disease include combined treatment with conventional drugs, pretreatment and gene modification. The tested pretreatments include bioactive factors, hypoxia and medium modification. The conventional drugs include biological preparations of mesalazine, budesonide, beclomethasone, ciprofloxacin, metronidazole, 6-mercaptopurine, methotrexate, infliximab and adalimumab. For example, the combination of mesenchymal stem cells (MSCs) and the drug sulfadiazine inhibits the nuclear factor-kappaB pathway, reduces Bax expression, prevents loss of the B cell lymphoma-2 protein, reduces the levels of monocyte chemoattractant protein-1 and CXCL9, increases the levels of interleukin (IL)-10 and Arg-1, and transforms inflammatory M1 macrophages into anti-inflammatory M2 macrophages. Pretreatment with IL-25 and IL-1β enhances the immunosuppressive abilities of MSCs. MSCs pretreated with Toll-like receptor 3 (TLR3) for a short time in vitro produce prostaglandin E2 through the TLR3-Jagged-1-Notch-1 pathway. In response to hypoxia, the levels of IL-11, soluble vascular cell adhesion protein-1 and stromal cell-derived factor-1α are significantly upregulated. MSCs have also been pretreated by modifying the culture medium, such as the addition of fibroblast growth factor, all-trans retinoic acid and modified neuronal medium. In addition, genetically modified MSCs have been developed. These methods and strategies potentially improve the immunosuppressive abilities of MSCs by promoting their homing and differentiation abilities. PGE2: Prostaglandin E2; MSCs: Mesenchymal stem cells; IL: Interleukin; 6-MP: 6-mercaptopurine; MCP-1: Monocyte chemoattractant protein-1; TLR: Toll-like receptor; MNM: Modified neuronal medium; sVCAM-1: Soluble vascular cell adhesion protein-1; ATRA: All-trans retinoic acid; FGF: Fibroblast growth factor.

Candidate Homo sapiens genes, from OCR of the figure and alias matching: BAX, CXCL9, MSC, ARG1, IL25, TLR3
Candidate Mus musculus genes, from OCR of the figure and alias matching: Bax, Cxcl9, Msc, Tlr3, Mnm
